ADAP2: innate immunity interactions
Curated in InnateDB. Organism: Homo sapiens.

- APP interacts with ADAP2 (physical association). protein array, PMID 21832049
- IKBKG interacts with ADAP2 (physical association). protein array, PMID 20098747